Organism: Homo sapiens
Source: ICELLNET complex, subfamily

Members (7):
- ERBB2, ERBB3, ERBB4, NRG1, NRG2, NRG3, NRG4

Category: Neuregulin